3-Hydroxy-Flavanones (cpd22019) in ModelSEED biochemistry

formula C15H3O3R9, charge 0, mass 240.0; SMILES *c1c(*)c(*)c2c(c1*)OC(c1c(*)c(*)c(*)c(O)c1*)C(*)C2=O

Synonyms: a 3'-hydroxy flavanone

MetaCyc 3-Hydroxy-Flavanones

Formed in:
- NADPH + O2 + H+ + FLAVANONES <=> H2O + NADP + 3-Hydroxy-Flavanones (rxn24439)
- O2 + Reduced flavin + FLAVANONES <=> H2O + Flavin + 3-Hydroxy-Flavanones (rxn48000)
Consumed in:
- NADPH + O2 + 2 H+ + 3-Hydroxy-Flavanones <=> H2O + NADP + 3-5-Dihydroxy-Flavanones (rxn25061)
- O2 + Reduced flavin + 3-Hydroxy-Flavanones <=> H2O + Flavin + 3-5-Dihydroxy-Flavanones (rxn43848)